MNXR95448: Intracellular transport (peroxisome)

Reaction: a 1-acylglycerone 3-phosphate (MNXM731566) [side 1] = a 1-acylglycerone 3-phosphate (MNXM731566) [side 2]
Mass and charge balanced. Transport between compartments.
Compounds:
- a 1-acylglycerone 3-phosphate (MNXM731566; chebi:57534), C4H4O7P*, charge -2, SMILES [*]C(=O)OCC(=O)COP(=O)([O-])[O-]

The same reaction in each source database:
- BiGG ADHAPtx (Intracellular transport (peroxisome)): Acyl-dihydroxyacetone phosphate [peroxisome] = Acyl-dihydroxyacetone phosphate [cytosol]
